Curated chemical-gene interactions, Comparative Toxicogenomics Database
Organism: organism not stated

The compound results in increased activity of protein:
- PRKG1 (PMID 12620371)

Interactions in context:
- the compound inhibits the reaction [TNF protein promotes the reaction [TNFRSF1A protein binds to TRADD protein]] (PMID 10792026)
- the compound inhibits the reaction [TNF protein results in increased abundance of Ceramides] (PMID 10792026)

Effects on cell and tissue processes:
- the compound inhibits the reaction [TNF protein results in increased apoptotic DNA fragmentation], in U937 Cells (PMID 10792026)
- N-acetylsphingosine inhibits the reaction [the compound inhibits the reaction [TNF protein results in increased apoptotic DNA fragmentation]], in U937 Cells (PMID 10792026)
- [2-(2-amino-3-methoxyphenyl)-4H-1-benzopyran-4-one results in decreased activity of MAP2K1 protein] inhibits the reaction [EDN1 protein inhibits the reaction [the compound results in increased apoptotic process]], in Myocytes, Cardiac, Cells, Cultured (PMID 11028503)
- the compound inhibits the reaction [6-anilino-5,8-quinolinedione promotes the reaction [TNF protein results in increased apoptotic process]], in Human Umbilical Vein Endothelial Cells (PMID 9738946)
- the compound inhibits the reaction [TNF protein results in increased apoptotic process], in Human Umbilical Vein Endothelial Cells (PMID 9738946)
- the compound inhibits the reaction [TNF protein results in increased apoptotic process], in U937 Cells (PMID 10792026)
- EDN1 protein inhibits the reaction [the compound results in increased apoptotic process], in Myocytes, Cardiac, Cells, Cultured (PMID 11028503)
- N-acetylsphingosine inhibits the reaction [the compound inhibits the reaction [TNF protein results in increased apoptotic process]], in U937 Cells (PMID 10792026)
- Sirolimus inhibits the reaction [EDN1 protein inhibits the reaction [the compound results in increased apoptotic process]], in Myocytes, Cardiac, Cells, Cultured (PMID 11028503)
- Wortmannin inhibits the reaction [EDN1 protein inhibits the reaction [the compound results in increased apoptotic process]], in Myocytes, Cardiac, Cells, Cultured (PMID 11028503)

Compound: 8-bromocyclic GMP (MeSH C016276)
